MNXR199459: medium-chain-fatty-acid--[acyl-carrier-protein] ligase

Reaction: diphosphate + a (3R)-3-isocyanobutanoyl-[acp] + AMP = (3R)-3-isocyanylbutanoate + ATP + a soluble [acyl-carrier protein]
Mass and charge balanced.
EC numbers: 6.2.1.47 (medium-chain-fatty-acid--[acyl-carrier-protein] ligase)

The same reaction in each source database:
- MetaCyc RXN-22664: (3R)-3-isocyanylbutanoate + a soluble [acyl-carrier protein] + ATP => a (3R)-3-isocyanobutanoyl-[acp] + AMP + diphosphate
